(GlcNAc)4 (Man)3
KEGG glycan G01679

Properties
- Mass: 1317.2
- Composition: (GlcNAc)4 (Man)3

Cross-references
- CCSD
- GlyTouCan: G30915AU
- JCGGDB: JCGG-STR008895
